One subsystem of Salb-GEM, a genome-scale metabolic model of Streptomyces albus J1074: 6 reactions and 6 genes.
The model file names no subsystems; reactions are grouped by the subsystem or pathway that their identifiers have in BiGG, VMH, KEGG or MetaCyc, so a group may be only a fragment of its pathway.

- H2O + 2-Phenylacetamide <=> Ammonium + Phenylacetic acid in the cytoplasm. 2-phenylacetamide amidohydrolase (EC 3.5.1.4), encoded by XNR_2023. Additional reactions based on new genes from KEGG
- H2O + O2 + Phenethylamine <=> Hydrogen peroxide + Ammonium + Phenylacetaldehyde in the cytoplasm. Phenethylamine:oxygen oxidoreductase (deaminating) (EC 1.4.3.21, 1.4.3.4), encoded by XNR_5488. Additional reactions based on new genes from KEGG
- Acetaldehyde + CoA + NAD+ <=> Acetyl-CoA + H+ + NADH in the cytoplasm. acetaldehyde:NAD+ oxidoreductase (CoA-acetylating) (EC 1.2.1.10), encoded by XNR_3458. Additional reactions based on new genes from KEGG
- H2O + Hippurate <=> benzoate + Glycine in the cytoplasm. N-Benzoylglycine amidohydrolase (EC 3.5.1.32), encoded by XNR_2026 or XNR_3964. Additional reactions based on new genes from KEGG
- H2O + 2-Hydroxy-6-ketononatrienedioate <=> Fumarate + 2-Hydroxy-2,4-pentadienoate in the cytoplasm. (2Z,4E,7E)-2-Hydroxy-6-oxonona-2,4,7-triene-1,9-dioate fumarylhydrolase (EC 3.7.1.14), encoded by XNR_1631. Additional reactions based on new genes from KEGG
- Succinate + 2-Hydroxy-2,4-pentadienoate <=> H2O + 2-Hydroxy-6-oxonona-2,4-diene-1,9-dioate in the cytoplasm. 2-hydroxy-6-oxonona-2,4-diene-1,9-dioate succinylhydrolase (EC 3.7.1.14), encoded by XNR_1631. Additional reactions based on new genes from KEGG

Genes: XNR_2023, XNR_5488, XNR_3458, XNR_2026, XNR_3964, XNR_1631

Subsystem: Phenylalanine metabolism